Salb-GEM: Reactions with no subsystem (part 4 of 4)
Organism: Streptomyces albus J1074
635 reactions and 393 genes.

reaction | equation | compartment | EC | gene rule | PMID
Glutamate-1-semialdehyde 2,1-aminomutase | L-Glutamate 5-semialdehyde → 5-Amino-4-oxopentanoate | cytoplasm | 5.4.3.8 | XNR_3555 | -
gallate decarboxylase | gallate + H+ ⇌ CO2 + pyrogallol | cytoplasm | 4.1.1.59 | XNR_3566 | -
(+)-(alphaS,betaS)-guaiacylglycerol-beta-guaiacyl ether dehydrogenase | (+)-(alphaS,betaS)-guaiacylglycerol-beta-guaiacylether + NAD+ → H+ + (+)-(betaS)-MPHPV + NADH | cytoplasm | - | XNR_2928 | -
(-)-(alphaS,betaR)-guaiacylglycerol-beta-guaiacyl ether dehydrogenase | (-)-(alphaS,betaR)-guaiacylglycerol-beta-guaiacylether + NAD+ → H+ + (-)-(betaR)-MPHPV + NADH | cytoplasm | - | XNR_2928 | -
geraniol dehydrogenase;geraniol dehydrogenase (NAD+) | geraniol + NAD+ ⇌ geranial + H+ + NADH | cytoplasm | 1.1.1.347 | XNR_5829 | -
L-gulono-gamma-lactone oxidase;gulonolactone (L-) oxidase | L-gulono-1,4-lactone + O2 → Hydrogen peroxide + L-xylo-hex-3-ulono-1,4-lactone | cytoplasm | - | XNR_1015 | -
RXN-8784 | L-xylo-hex-3-ulono-1,4-lactone → L-ascorbate + H+ | cytoplasm | - | XNR_1015 | -
gamma-glutamylputrescine oxidase | gamma-glutamyl-L-putrescine + H2O + O2 → 4-(gamma-L-glutamylamino)butanal + Hydrogen peroxide + Ammonium | cytoplasm | - | XNR_1173 | -
gamma-glutamyl-gamma-aminobutyraldehyde dehydrogenase | 4-(gamma-L-glutamylamino)butanal + H2O + NAD+ → 4-(gamma-L-glutamylamino)butanoate + 2 H+ + NADH | cytoplasm | - | XNR_0363 or XNR_1178 or XNR_1185 or XNR_3881 or XNR_4007 or XNR_5220 | -
guanylate kinase (GMP:ATP, irreversible) | ATP + GMP → ADP + GDP | cytoplasm | 2.7.4.8 | XNR_5372 | -
guanylate kinase (GMP:dATP, irreversible) | dATP + GMP → dADP + GDP | cytoplasm | 2.7.4.8 | XNR_5372 | -
glucokinase-bglc | ATP + beta-D-glucose → ADP + beta-D-glucose-6-phosphate + H+ | cytoplasm | 2.7.1.2 | XNR_0083 or XNR_0553 or XNR_2406 or XNR_4754 | -
beta-D-glucose-6-phosphate:NAD+ 1-oxidoreductase | beta-D-glucose-6-phosphate + NAD+ ⇌ 6-phospho-D-glucono-1,5-lactone + H+ + NADH | cytoplasm | 1.1.1.363 | XNR_4927 | -
6-phospho-beta-glucosidase | H2O + Salicin 6-phosphate ⇌ 2-(Hydroxymethyl)phenol + beta-D-glucose-6-phosphate | cytoplasm | 3.2.1.86 | XNR_4287 or XNR_4398 | -
trehalose-6-phosphate phosphorylase | Phosphate + alpha,alpha'-Trehalose 6-phosphate ⇌ beta-D-glucose-6-phosphate + beta-D-glucopyranose1-phosphate | cytoplasm | 2.4.1.216 | XNR_1712 | -
trehalose phosphorylase | Phosphate + Trehalose ⇌ D-Glucose + beta-D-glucopyranose1-phosphate | cytoplasm | 2.4.1.64 | XNR_1712 | -
beta-D-glucoronate-(1,2)-alpha-D-mannosyl-(1,3)-beta-D-glucosyl-(1,4)-alpha-D-glucosyl-diphosphoundecaprenol glucosyltransferase | beta-D-GlcA-(1rarr2)-alpha-D-Man-(1rarr3)-beta-D-Glc-(1rarr4)-alpha-D-Glc-1-diphospho-ditrans,octacis-undecaprenol + UDPglucose → alpha-D-glucosyl-(1,2)-beta-D-glucuronate-(1,2)-alpha-D-mannosyl-(1,3)-beta-D-glucosyl-(1,4)-alpha-D-glucosyl-diphosphoundecaprenol + H+ + UDP | cytoplasm | - | XNR_0975 or XNR_4748 | -
Glycerophosphodiester phosphodiesterase (Glycerophosphocholine) | sn-Glycero-3-phosphocholine + H2O → Choline + Glycerol 3-phosphate + H+ | extracellular | 3.1.4.46 | XNR_0094 or XNR_1182 or XNR_2908 or XNR_4903 or XNR_5282 or XNR_5425 | -
Glycerophosphodiester phosphodiesterase (Glycerophosphoethanolamine) | sn-Glycero-3-phosphoethanolamine + H2O → Ethanolamine + Glycerol 3-phosphate + H+ | extracellular | 3.1.4.46 | XNR_0094 or XNR_1182 or XNR_2908 or XNR_4903 or XNR_5282 or XNR_5425 | -
Glycerophosphodiester phosphodiesterase (Glycerophosphoserine) | Glycerophosphoserine + H2O → Glycerol 3-phosphate + H+ + L-Serine | extracellular | 3.1.4.46 | XNR_4903 or XNR_5282 | -
Glycerophosphodiester phosphodiesterase (Glycerophosphoglycerol) | Glycerophosphoglycerol + H2O → Glycerol 3-phosphate + Glycerol + H+ | extracellular | 3.1.4.46 | XNR_4903 or XNR_5282 | -
Glycerophosphodiester phosphodiesterase (Glycerophosphoinositol) | sn-Glycero-3-phospho-1-inositol + H2O → Glycerol 3-phosphate + H+ + myo-Inositol | extracellular | 3.1.4.44 | XNR_4903 or XNR_5282 | -
2-trans,6-trans-farnesyl-diphosphate diphosphate-lyase [(-)-Germacrene D-forming] | Farnesyl diphosphate → (-)-Germacrene D + Diphosphate | cytoplasm | 4.2.3.75 | XNR_1297 | -
2-trans,6-trans-farnesyl-diphosphate diphosphate-lyase [(1E,4S,5E,7R)-germacra-1(10),5-dien-11-ol-forming] | Farnesyl diphosphate + H2O → (1E,4S,5E,7R)-Germacra-1(10),5-dien-11-ol + Diphosphate | cytoplasm | 4.2.3.22 | XNR_1297 | -
germacradienol geosmin-lyase (acetone forming) | (1E,4S,5E,7R)-Germacra-1(10),5-dien-11-ol + H2O ⇌ Acetone + Geosmin | cytoplasm | 4.1.99.16 | XNR_1297 | -
propan-2-ol dehydrogenase;isopropanol dehydrogenase | propan-2-ol + NAD+ ⇌ Acetone + H+ + NADH | cytoplasm | - | XNR_0917 or XNR_2418 or XNR_3104 or XNR_4007 or XNR_5504 | -
octalin synthase | (1E,4S,5E,7R)-Germacra-1(10),5-dien-11-ol → Acetone + (8S,9S,10S)-8,10-dimethyl-1-octalin | cytoplasm | 4.1.99.16 | XNR_1297 | -
geosmin synthase | (8S,9S,10S)-8,10-dimethyl-1-octalin + H2O → Geosmin | cytoplasm | 4.1.99.16 | XNR_1297 | -
GTP cyclohydrolase III (2a5farapp) | GTP + 2 H2O → 2-Amino-5-formylamino-6-(5-phospho-D-ribosylamino)pyrimidin-4(3H)-one + H+ + Diphosphate | cytoplasm | - | XNR_5408 | -
L-gulonate 5-dehydrogenase | L-gulonate + NAD+ → FRUCTURONATE + H+ + NADH | cytoplasm | 1.1.1.380 | XNR_0972 | -
hydrogenobyrinic acid a,c-diamide synthase (glutamine-hydrolysing) | 2 ATP + 2 L-Glutamine + H2O + Hydrogenobyrinate → 2 ADP + 2 L-Glutamate + 2 H+ + Hydrogenobyrinate a,c diamide + Diphosphate | cytoplasm | 6.3.5.9 | XNR_4969 | -
hydroxysqualene synthase | H2O + Presqualene diphosphate → hydroxysqualene + Diphosphate | cytoplasm | 4.2.3.156 | XNR_0272 | -
histidase | L-Histidine ⇌ Ammonium + Urocanate | cytoplasm | 4.3.1.3 | XNR_4029 | -
2-hydroxy-3-oxopropionate reductase | 2-Hydroxy-3-oxopropanoate + H+ + NADPH → (R)-Glycerate + NADP+ | cytoplasm | 1.1.1.60 | XNR_0639 | -
1L-myo-inositol 2-Acetamido-2-deoxy-D-glucopyranoside synthesis (UDP-GlcNAc) | H2O + 1L-myo-Inositol 1-phosphate + UDP-N-acetyl-D-glucosamine → H+ + 1-O-[2-(Acetylamino)-2-deoxy-alpha-D-glucopyranosyl]-D-myo-Inositol + Phosphate + UDP | cytoplasm | - | XNR_3380 | -
inosose 2,3-dehydratase | 2-Inosose ⇌ H2O + 3,5/4-trihydroxycyclohexa-1,2-dione | cytoplasm | 4.2.1.44 | XNR_4236 | -
3D-(3,5/4)-trihydroxycyclohexane-1,2-dione hydrolase | H2O + 3,5/4-trihydroxycyclohexa-1,2-dione ⇌ 5-Deoxy glucuronic acid + H+ | cytoplasm | 3.7.1.22 | XNR_4240 | -
5-Deoxy glucuronate isomerase | 5-Deoxy glucuronic acid ⇌ 2-Deoxy-5-keto-D-gluconic acid | cytoplasm | 5.3.1.30 | XNR_4239 | -
ITP:oxaloacetate carboxy-lyase (adding ITP; phosphoenolpyruvate-forming) | ITP + Oxaloacetate ⇌ CO2 + IDP + Phosphoenolpyruvate | cytoplasm | 4.1.1.32 | XNR_4062 | -
N-acetylneuraminate synthase | N-acetyl-D-mannosamine + H2O + Phosphoenolpyruvate → N-acetyl-beta-neuraminate + Phosphate | cytoplasm | 2.5.1.56 | XNR_3962 | -
cytidine 5'-monophosphate N-acetylneuraminate synthetase | N-acetyl-beta-neuraminate + CTP → CMP-N-acetyl-beta-neuraminate + Diphosphate | cytoplasm | 2.7.7.43 | XNR_3961 | -
acetohydroxy acid isomeroreductase | (S)-2-Acetolactate + H+ + NADPH ⇌ (R)-2,3-Dihydroxy-3-methylbutanoate + NADP+ | cytoplasm | 1.1.1.86 | XNR_1319 | -
methylglyoxal reductase;methylglyoxal reductase (NADH-dependent) | (R)-lactaldehyde + NAD+ ⇌ H+ + methylglyoxal + NADH | cytoplasm | 1.1.1.78 | XNR_1728 | -
methylglyoxal oxidase | H2O + methylglyoxal + NAD+ → 2 H+ + NADH + Pyruvate | cytoplasm | 1.2.1.23 | XNR_3881 | -
lauroyl acyltransferase | Dodecanoyl-[acyl-carrier protein] + alpha-Kdo-(2->4)-alpha-Kdo-(2->6)-lipidIVA → acyl carrier protein + alpha-Kdo-(2->4)-alpha-Kdo-(2->6)-(lauroyl)-lipidIVA | cytoplasm | 2.3.1.241 | XNR_5327 | -
L-histidine Nalpha-methyltransferase | 3 S-Adenosyl-L-methionine + L-Histidine → 3 S-Adenosyl-L-homocysteine + 3 H+ + hercynine | cytoplasm | 2.1.1.44 | XNR_5669 | -
hercynine oxygenase (gamma-glutamyl-hercynylcysteine sulfoxide-forming) | gamma-L-glutamyl-L-cysteine + hercynine + O2 → gamma-L-glutamyl-S-(hercyn-2-yl)-L-cysteineS-oxide + H2O | cytoplasm | 1.14.99.50 | XNR_5671 | -
gamma-glutamyl-hercynylcysteine sulfoxide hydrolase | gamma-L-glutamyl-S-(hercyn-2-yl)-L-cysteineS-oxide + H2O → L-Glutamate + S-(hercyn-2-yl)-L-cysteineS-oxide | cytoplasm | 3.5.1.118 | XNR_5670 | -
L-lysine 6-monooxygenase | L-Lysine + NADPH + O2 → H2O + N6-hydroxy-L-lysine + NADP+ | cytoplasm | 1.14.13.59 | XNR_4189 or XNR_4865 | -
maleylpyruvate cis-trans isomerase;maleylpyruvate isomerase | 3-maleylpyruvate ⇌ 3-fumarylpyruvate | cytoplasm | 5.2.1.4 | XNR_4911 | -
mannose-1-phosphate phosphatase;mannitol-1-phosphatase | H2O + D-Mannitol 1-phosphate ⇌ D-Mannitol + Phosphate | cytoplasm | 3.1.3.22 | XNR_4550 | -
murein crosslinking transpeptidase 1A:(A2pm->D-ala) | two linked disacharide pentapeptide murein units (uncrosslinked, middle of chain) → D-Alanine + two disacharide linked murein units, pentapeptide crosslinked tetrapeptide (A2pm->D-ala) (middle of chain) | cytoplasm | - | XNR_1496 or XNR_3038 or XNR_4337 or XNR_4789 | -
murein crosslinking transpeptidase 1B:(A2pm->A2pm) | two linked disacharide pentapeptide murein units (uncrosslinked, middle of chain) → D-Alanyl-D-alanine + two disacharide linked murein units, pentapeptide corsslinked tripeptide (A2pm->A2pm) (middle of chain) | cytoplasm | - | XNR_1496 or XNR_3038 | -
UDP-N-acetylmuramoyl-tripeptide--D-alanyl-D-alanine ligase | D-Alanyl-D-alanine + ATP + UDP-N-acetyl-alpha-D-muramoyl-L-alanyl-gamma-D-glutamyl-L-lysine → ADP + H+ + Phosphate + UDP-N-acetyl-alpha-D-muramoyl-L-alanyl-gamma-D-glutamyl-L-lysyl-D-alanyl-D-alanine | cytoplasm | 6.3.2.10 | XNR_4791 | -
murein crosslinking transpeptidase 1A:(A2pm->D-ala) | three linked disacharide pentapeptide murein units (uncrosslinked, middle of chain) → 2 D-Alanine + three disacharide linked murein units (pentapeptide crosslinked tetrapeptide (A2pm->D-ala) tetrapeptide corsslinked tetrapeptide (A2pm->D-ala)) (middle of chain) | cytoplasm | - | XNR_1496 or XNR_3038 or XNR_4337 or XNR_4789 | -
murein D,D-carboxypeptidase (murein5px4px4p) | H2O + three disacharide linked murein units (pentapeptide crosslinked tetrapeptide (A2pm->D-ala) tetrapeptide corsslinked tetrapeptide (A2pm->D-ala)) (middle of chain) → D-Alanine + three disacharide linked murein units (tetrapeptide crosslinked tetrapeptide (A2pm->D-ala) & tetrapeptide corsslinked tetrapeptide (A2pm->D-ala)) (middle of chain) | cytoplasm | 3.4.16.4 | XNR_2205 or XNR_3070 or XNR_3426 or XNR_3920 or XNR_4306 or XNR_4337 or XNR_4789 | -
murein D,D-carboxypeptidase (murein5p5p) | H2O + two linked disacharide pentapeptide murein units (uncrosslinked, middle of chain) → D-Alanine + two linked disacharide pentapeptide and tetrapeptide murein units (uncrosslinked, middle of chain) | cytoplasm | 3.4.16.4 | XNR_2205 or XNR_3070 or XNR_3426 or XNR_3920 or XNR_4306 or XNR_4337 or XNR_4789 | -
murein D,D-carboxypeptidase (murein5p3p) | H2O + two linked disacharide pentapeptide and tripeptide murein units (uncrosslinked, middle of chain) → D-Alanine + two linked disacharide tetrapeptide and tripeptide murein units (uncrosslinked, middle of chain) | cytoplasm | 3.4.16.4 | XNR_2205 or XNR_3070 or XNR_3426 or XNR_3920 or XNR_4306 or XNR_4337 or XNR_4789 | -
(E)-4-hydroxy-3-methylbut-2-en-1-yl-diphosphate:oxidized flavodoxin oxidoreductase | Oxidized flavodoxin + 1-hydroxy-2-methyl-2-(E)-butenyl 4-diphosphate + H2O + H+ ⇌ 2-C-methyl-D-erythritol 2,4-cyclodiphosphate + Reduced flavodoxin | cytoplasm | 1.17.7.3 | XNR_1162 | -
alpha-monoglucosyldiacylglycerol synthase;1,2-diacylglycerol 3-alpha-glucosyltransferase | 1,2-Diacyl-sn-glycerol (didodecanoyl, n-C12:0) + UDPglucose → 12-DIACYL-3-O-ALPHA-D-GLUCOPYRANOSYL + H+ + UDP | cytoplasm | 2.4.1.337 | XNR_1853 | -
Maltodextrin glucosidase (maltoheptaose) | H2O + Maltoheptaose → D-Glucose + Maltohexaose | extracellular | - | XNR_4649 | -
Aldehyde dehydrogenase (NAD+) | ATP + CoA + Methylmalonate → AMP + (R)-Methylmalonyl-CoA + Diphosphate | cytoplasm | - | XNR_2647 | -
methyl tert-butyl ether monooxygenase | H+ + methyltert-butylether + NADH + O2 → H2O + NAD+ + tert-butoxymethanol | cytoplasm | - | XNR_4772 | -
mycothiol-arsenate ligase | arsenate + mycothiol (reduced) → H2O + mycothiol-arsenateconjugate | cytoplasm | 2.8.4.2 | XNR_3214 | -
mycothiol-dependent formaldehyde dehydrogenase | S-hydroxymethylmycothiol + NAD+ → S-formylmycothiol + H+ + NADH | cytoplasm | 1.1.1.306 | XNR_5118 or XNR_5600 or XNR_5829 | -
(S)-NADHX dehydratase | ADP + (S)-NADHX → AMP + H+ + NADH + Phosphate | cytoplasm | 4.2.1.136 | XNR_3773 | -
Nicotinate phosphoribosyltransferase | H+ + Nicotinate + 5-Phospho-alpha-D-ribose 1-diphosphate → Nicotinate D-ribonucleotide + Diphosphate | cytoplasm | 2.4.2.11 | XNR_1792 | -
nicotine monooxygenase | NADPH + (S)-nicotine + O2 → H2O + NADP+ + nicotine-1'-N-oxide | cytoplasm | 1.14.13.8 | XNR_0874 | -
Ni-sirohydrochlorin a,c-diamide synthase | 2 ATP + 2 L-Glutamine + 2 H2O + Ni-sirohydrochlorin → 2 ADP + 2 L-Glutamate + 2 H+ + Ni-sirohydrochlorina,c-diamide + 2 Phosphate | cytoplasm | - | XNR_4969 | -
5'-nucleotidase (XMP) | H2O + Xanthosine 5'-phosphate ⇌ Phosphate + Xanthosine | extracellular | 3.1.3.5 | XNR_3310 | -
5'-nucleotidase (IMP) | H2O + IMP ⇌ Inosine + Phosphate | extracellular | 3.1.3.5 | XNR_3310 | -
5'-nucleotidase (dIMP) | dIMP + H2O → Deoxyinosine + Phosphate | extracellular | 3.1.3.5 | XNR_3310 | -
5'-nucleotidase (dUMP) | dUMP + H2O → Deoxyuridine + Phosphate | extracellular | 3.1.3.5 | XNR_3310 | -
5'-nucleotidase (dCMP) | dCMP + H2O → Deoxycytidine + Phosphate | extracellular | 3.1.3.5 | XNR_3310 | -
5'-nucleotidase (dTMP) | dTMP + H2O ⇌ Phosphate + Thymidine | extracellular | 3.1.3.5 | XNR_3310 | -
5'-nucleotidase (dAMP) | dAMP + H2O → Deoxyadenosine + Phosphate | extracellular | 3.1.3.5 | XNR_3310 | -
5'-nucleotidase (dGMP) | dGMP + H2O → Deoxyguanosine + Phosphate | extracellular | 3.1.3.5 | XNR_3310 | -
(25S)-3-oxocholest-4-en-26-oyl-CoA racemase | (25S)-3-oxocholest-4-en-26-oyl-CoA ⇌ (25R)-3-oxocholest-4-en-26-oyl-CoA | cytoplasm | 5.1.99.4 | XNR_0303 | -
phosphoadenylyl-sulfate reductase (mycothiol) | 2 mycothiol (reduced) + 3'-Phosphoadenylyl sulfate → 2 H+ + Mycothione + Adenosine 3',5'-bisphosphate + Sulfite | cytoplasm | 1.8.4.8 | XNR_0712 | -
precorrin-6A synthase | S-Adenosyl-L-methionine + H2O + Precorrin 5 → Acetate + S-Adenosyl-L-homocysteine + H+ + Precorrin 6A | cytoplasm | 2.1.1.152 | XNR_5616 | -
Butyryl-CoA dehydrogenase | FADH2 + Acryloyl-CoA → FAD + Propanoyl-CoA | cytoplasm | 1.3.8.7 | XNR_0302 or XNR_4214 or XNR_5133 | -
peptidyl-carrier-protein phosphodiesterase (redO) | peptidyl carrier protein (redO) + H2O → Apo-[acyl-carrier-protein] + H+ + Pantetheine 4'-phosphate | cytoplasm | 3.1.4.14 | XNR_3044 | -
phytoene synthase | prephytoenediphosphate → 15-cis-phytoene + Diphosphate | cytoplasm | - | XNR_0271 or XNR_5685 | -
Phosphatidylinositol synthase (n-C12:0) | CDP-1,2-didodecanoylglycerol + myo-Inositol → CMP + H+ + phosphatidylinositol (didodecanoyl, n-C12:0) | cytoplasm | - | XNR_5326 | -
Phosphatidylinositol synthase (n-C14:0) | CDP-1,2-ditetradecanoylglycerol + myo-Inositol → CMP + H+ + phosphatidylinositol (ditetradecanoyl, n-C14:0) | cytoplasm | - | XNR_5326 | -
Phosphatidylinositol synthase (n-C14:1) | CDP-1,2-ditetradec-7-enoylglycerol + myo-Inositol → CMP + H+ + phosphatidylinositol (ditetradec-7-enoyl, n-C14:1) | cytoplasm | - | XNR_5326 | -
Phosphatidylinositol synthase (n-C16:0) | CDP-1,2-dihexadecanoylglycerol + myo-Inositol → CMP + H+ + phosphatidylinositol (dihexadecanoyl, n-C16:0) | cytoplasm | - | XNR_5326 | -
Phosphatidylinositol synthase (n-C16:1) | CDP-1,2-dihexadec-9-enoylglycerol + myo-Inositol → CMP + H+ + phosphatidylinositol (dihexadec-9enoyl, n-C16:1) | cytoplasm | - | XNR_5326 | -
Phosphatidylinositol synthase (n-C18:0) | CDP-1,2-dioctadecanoylglycerol + myo-Inositol → CMP + H+ + phosphatidylinositol (dioctadecanoyl, n-C18:0) | cytoplasm | - | XNR_5326 | -
Phosphatidylinositol synthase (n-C18:1) | CDP-1,2-dioctadec-11-enoylglycerol + myo-Inositol → CMP + H+ + phosphatidylinositol (dioctadec-11-enoyl, n-C18:1) | cytoplasm | - | XNR_5326 | -
phosphatidylserine decarboxylase | H+ + phosphatidylserine (dioctadec-11-enoyl, n-C18:1) → CO2 + L-1-PHOSPHATIDYL-ETHANOLAMINE | cytoplasm | 4.1.1.65 | XNR_0461 | -
pseudouridine-5'-phosphate glycosidase | alpha-D-Ribose 5-phosphate + Uracil ⇌ H2O + pseudouridine5'-phosphate | cytoplasm | 4.2.1.70 | XNR_5636 | -
enoyl-[acyl-carrier-protein] reductase (NADH) (n-C8:0) | H+ + NADH + trans-Oct-2-enoyl-[acyl-carrier protein] → NAD+ + Octanoyl-ACP (n-C8:0ACP) | cytoplasm | 1.3.1.9 | XNR_5008 | -
3-oxoacyl-[acyl-carrier-protein] synthase (n-C10:0) | H+ + Malonyl-[acyl-carrier protein] (specific to RED(redQ)) + Octanoyl-ACP (n-C8:0ACP) → 3-Oxodecanoyl-[acyl-carrier protein] + acyl carrier protein (specific to RED(redQ)) + CO2 | cytoplasm | 2.3.1.179 | XNR_4509 | -
3-oxoacyl-[acyl-carrier-protein] reductase (n-C10:0) | 3-Oxodecanoyl-[acyl-carrier protein] + H+ + NADPH ⇌ (R)-3-Hydroxydecanoyl-[acyl-carrier protein] + NADP+ | cytoplasm | 1.1.1.100 | XNR_0589 or XNR_3581 or XNR_4461 or XNR_4989 or XNR_5007 or XNR_5492 or XNR_5493 or XNR_5881 | -
enoyl-[acyl-carrier-protein] reductase (NADPH) (n-C8:0) | H+ + NADPH + trans-Oct-2-enoyl-[acyl-carrier protein] → NADP+ + Octanoyl-ACP (n-C8:0ACP) | cytoplasm | 1.3.1.10 | XNR_5008 | -
enoyl-[acyl-carrier-protein] reductase (NADH) (n-C10:0) | H+ + NADH + trans-Dec-2-enoyl-[acyl-carrier protein] → Decanoyl-ACP (n-C10:0ACP) + NAD+ | cytoplasm | 1.3.1.9 | XNR_5008 | -
3-oxoacyl-[acyl-carrier-protein] synthase (n-C12:0) | Decanoyl-ACP (n-C10:0ACP) + H+ + Malonyl-[acyl-carrier protein] (specific to RED(redQ)) → 3-Oxododecanoyl-[acyl-carrier protein] + acyl carrier protein (specific to RED(redQ)) + CO2 | cytoplasm | 2.3.1.179 | XNR_4509 | -
3-oxoacyl-[acyl-carrier-protein] reductase (n-C12:0) | 3-Oxododecanoyl-[acyl-carrier protein] + H+ + NADPH ⇌ (R)-3-Hydroxydodecanoyl-[acyl-carrier protein] + NADP+ | cytoplasm | 1.1.1.100 | XNR_0589 or XNR_3581 or XNR_4461 or XNR_4989 or XNR_5007 or XNR_5492 or XNR_5493 or XNR_5881 | -
enoyl-[acyl-carrier-protein] reductase (NADPH) (n-C10:0) | H+ + NADPH + trans-Dec-2-enoyl-[acyl-carrier protein] → Decanoyl-ACP (n-C10:0ACP) + NADP+ | cytoplasm | 1.3.1.10 | XNR_5008 | -
enoyl-[acyl-carrier-protein] reductase (NADH) (n-C12:0) | H+ + NADH + trans-Dodec-2-enoyl-[acyl-carrier protein] → Dodecanoyl-ACP (n-C12:0ACP) (redQ) + NAD+ | cytoplasm | 1.3.1.9 | XNR_5008 | -
enoyl-[acyl-carrier-protein] reductase (NADPH) (n-C12:0) | H+ + NADPH + trans-Dodec-2-enoyl-[acyl-carrier protein] → Dodecanoyl-ACP (n-C12:0ACP) (redQ) + NADP+ | cytoplasm | 1.3.1.10 | XNR_5008 | -
3-oxoacyl-[acyl-carrier-protein] reductase (n-C4:0) | Acetoacetyl-ACP (specific to RED(redQ)) + H+ + NADPH ⇌ (3R)-3-Hydroxybutanoyl-[acyl-carrier protein] + NADP+ | cytoplasm | 1.1.1.100 | XNR_0589 or XNR_3581 or XNR_4461 or XNR_4989 or XNR_5007 or XNR_5492 or XNR_5493 or XNR_5881 | -
L-serine acyltransferase/alpha-oxoamine synthase | beta-keto-beta-pyrrolyl-propanoyl-[acyl-carrier-protein] (redN) + L-Serine → acyl carrier protein (specific to RED(redN)) + CO2 + H2O + 4-Hydroxy-2,2'-bipyrrole-5-methanol | cytoplasm | - | XNR_0019 or XNR_5920 | -
acyl-carrier-protein phosphodiesterase (redN) | acyl carrier protein (specific to RED(redN)) + H2O → apoprotein [acyl carrier protein] (RED - redN) + H+ + Pantetheine 4'-phosphate | cytoplasm | 3.1.4.14 | XNR_3044 | -
acyl-carrier protein synthase (redN) | apoprotein [acyl carrier protein] (RED - redN) + CoA → acyl carrier protein (specific to RED(redN)) + H+ + Adenosine 3',5'-bisphosphate | cytoplasm | 2.7.8.7 | XNR_3772 | -
Malonyl-CoA-ACP transacylase (undecylprodigiosin ACP (redN)) | acyl carrier protein (specific to RED(redN)) + Malonyl-CoA ⇌ CoA + Malonyl-[acyl-carrier protein] (specific to RED(redN)) | cytoplasm | 2.3.1.39 | (XNR_4512 and XNR_0019) or XNR_5920 | -
enoyl-[acyl-carrier-protein] reductase (NADH) (n-C4:0) | But-2-enoyl-[acyl-carrier protein] + H+ + NADH → Butyryl-ACP (n-C4:0ACP) + NAD+ | cytoplasm | 1.3.1.9 | XNR_5008 | -
3-oxoacyl-[acyl-carrier-protein] synthase (n-C6:0) | Butyryl-ACP (n-C4:0ACP) + H+ + Malonyl-[acyl-carrier protein] (specific to RED(redQ)) → 3-Oxohexanoyl-[acyl-carrier protein] + acyl carrier protein (specific to RED(redQ)) + CO2 | cytoplasm | 2.3.1.179 | XNR_4509 | -
3-oxoacyl-[acyl-carrier-protein] reductase (n-C6:0) | 3-Oxohexanoyl-[acyl-carrier protein] + H+ + NADPH ⇌ (R)-3-Hydroxyhexanoyl-[acyl-carrier protein] + NADP+ | cytoplasm | 1.1.1.100 | XNR_0589 or XNR_3581 or XNR_4461 or XNR_4989 or XNR_5007 or XNR_5492 or XNR_5493 or XNR_5881 | -
enoyl-[acyl-carrier-protein] reductase (NADPH) (n-C4:0) | But-2-enoyl-[acyl-carrier protein] + H+ + NADPH → Butyryl-ACP (n-C4:0ACP) + NADP+ | cytoplasm | 1.3.1.10 | XNR_5008 | -
enoyl-[acyl-carrier-protein] reductase (NADH) (n-C6:0) | H+ + NADH + trans-Hex-2-enoyl-[acyl-carrier protein] → Hexanoyl-ACP (n-C6:0ACP) + NAD+ | cytoplasm | 1.3.1.9 | XNR_5008 | -
3-oxoacyl-[acyl-carrier-protein] synthase (n-C8:0) | H+ + Hexanoyl-ACP (n-C6:0ACP) + Malonyl-[acyl-carrier protein] (specific to RED(redQ)) → 3-Oxooctanoyl-[acyl-carrier protein] + acyl carrier protein (specific to RED(redQ)) + CO2 | cytoplasm | 2.3.1.179 | XNR_4509 | -
3-oxoacyl-[acyl-carrier-protein] reductase (n-C8:0) | 3-Oxooctanoyl-[acyl-carrier protein] + H+ + NADPH ⇌ (R)-3-Hydroxyoctanoyl-[acyl-carrier protein] + NADP+ | cytoplasm | 1.1.1.100 | XNR_0589 or XNR_3581 or XNR_4461 or XNR_4989 or XNR_5007 or XNR_5492 or XNR_5493 or XNR_5881 | -
enoyl-[acyl-carrier-protein] reductase (NADPH) (n-C6:0) | H+ + NADPH + trans-Hex-2-enoyl-[acyl-carrier protein] → Hexanoyl-ACP (n-C6:0ACP) + NADP+ | cytoplasm | 1.3.1.10 | XNR_5008 | -
alpha-D-ribose 1-methylphosphonate 5-triphosphate synthase | ATP + methylphosphonate → Adenine + alpha-D-ribose-1-methylphosphonate-5-triphosphate | cytoplasm | 2.7.8.37 | XNR_1138 or XNR_1139 or XNR_1156 or XNR_1351 or XNR_1352 or XNR_1691 or XNR_1692 or XNR_1696 or XNR_1697 or XNR_5801 | -
ribonucleoside-diphosphate reductase (ADP) (mycothiol) | ADP + 2 mycothiol (reduced) → dADP + H2O + Mycothione | cytoplasm | 1.17.4.1 | (XNR_1578 and XNR_1577) or XNR_1059 | -
ribonucleoside-diphosphate reductase (GDP) (mycothiol) | GDP + 2 mycothiol (reduced) → dGDP + H2O + Mycothione | cytoplasm | 1.17.4.1 | (XNR_1578 and XNR_1577) or XNR_1059 | -
ribonucleoside-diphosphate reductase (CDP) (mycothiol) | CDP + 2 mycothiol (reduced) → dCDP + H2O + Mycothione | cytoplasm | 1.17.4.1 | (XNR_1578 and XNR_1577) or XNR_1059 | -
ribonucleoside-diphosphate reductase (UDP) (mycothiol) | 2 mycothiol (reduced) + UDP → dUDP + H2O + Mycothione | cytoplasm | 1.17.4.1 | (XNR_1578 and XNR_1577) or XNR_1059 | -
S-sulfolactate dehydrogenase | NAD+ + (2S)-3-sulfolactate ⇌ 3-sulfopyruvate + H+ + NADH | cytoplasm | 1.1.1.310 | XNR_2654 | -
sorbitol-6-phosphatase;sorbitol-6-phosphate phosphatase | H2O + Sorbitol 6-phosphate ⇌ Phosphate + D-Sorbitol | cytoplasm | 3.1.3.50 | XNR_4550 | -
squalene mutase (cyclizing) | Squalene ⇌ Diploptene | cytoplasm | 5.4.99.17 | XNR_0267 | -
squalene mutase (cyclizing) | H2O + Squalene ⇌ Diplopterol | cytoplasm | 4.2.1.129 | XNR_0267 | -
streptomycin 6-kinase | ATP + streptomycin → ADP + H+ + streptomycin6-phosphate | cytoplasm | 2.7.1.72 | XNR_1152 or XNR_2430 | -
succinyl-CoA-glutarate CoA-transferase | Glutarate + Succinyl-CoA → Glutaryl-CoA + Succinate | cytoplasm | 2.8.3.13 | XNR_0226 | -
succinyl-CoA:itaconate CoA transferase | itaconate + Succinyl-CoA → itaconyl-CoA + Succinate | cytoplasm | 2.8.3.22, 2.8.3.20 | XNR_0226 | -
(S)-sulfopropanediol 2-dehydrogenase | (2S)-3-sulfopropanediol + NADP+ → H+ + 1-hydroxy-2-oxo-3-sulfopropane + NADPH | cytoplasm | - | XNR_0055 | -
tert-butyl formate deformylase | H2O + tert-butylformate → Formate + H+ + tert-butylalcohol | cytoplasm | - | XNR_3838 | -
tetrachlorobenzoquinone reductase | NADH + 2,3,5,6-tetrachloro-1,4-benzoquinone → H+ + NAD+ + 2,3,5,6-tetrachlorohydroquinone | cytoplasm | 1.1.1.404 | XNR_0355 or XNR_4654 | -
2,3,4,5-tetrahydrodipicolinate:NAD+ 4-oxidoreductase | H2O + NAD+ + 2,3,4,5-Tetrahydrodipicolinate ⇌ 2,3-Dihydrodipicolinate + H+ + NADH | cytoplasm | 1.17.1.8 | XNR_1128 | -
1,3,6,8-tetrahydroxynaphthalene synthase | 5 H+ + 5 Malonyl-CoA → 5 CO2 + 5 CoA + H2O + 1,3,6,8-naphthalenetetrol | cytoplasm | 2.3.1.233 | XNR_5808 | -
tryptophan 2-monooxygenase;tryptophan 2'-monooxygenase | O2 + L-Tryptophan → CO2 + H2O + indole-3-acetamide | cytoplasm | 1.13.12.3 | XNR_5396 | -
UDP-N-acetylglucosaminemdashundecaprenyl-phosphate N-acetylglucosaminephosphotransferase;undecaprenyl-phosphate N-acetylglucosaminyl 1-phosphate transferase | UDP-N-acetyl-D-glucosamine + Undecaprenyl phosphate → UMP + N-acetyl-alpha-D-glucosaminyldiphospho-ditrans,octacis-undecaprenol | cytoplasm | 2.7.8.33 | XNR_1469 | -
uroporphyrin-III methyltransferase | S-Adenosyl-L-methionine + Uroporphyrinogen I → S-Adenosyl-L-homocysteine + H+ + Precorrin 1 | cytoplasm | 2.1.1.107 | XNR_3533 or XNR_5295 | -
uroporphyrin-III methyltransferase | S-Adenosyl-L-methionine + Precorrin 1 → S-Adenosyl-L-homocysteine + dihydrosirohydrochlorin | cytoplasm | 2.1.1.107 | XNR_3533 or XNR_5295 | -
FAD-dependent urate hydroxylase | H+ + NADH + O2 + Urate → 5-Hydroxyisourate + H2O + NAD+ | cytoplasm | 1.14.13.113 | XNR_5499 | -
uroporphyrin-III (C2)-methyltransferase;uroporphyrinogen-III (C2)-methyltransferase;uroporphyrinogen-III C-methyltransferase;S-adenosyl-L-methionine:uroporphyrinogen-III C-methyltransferase | S-Adenosyl-L-methionine + Uroporphyrinogen III → S-Adenosyl-L-homocysteine + H+ + Precorrin 1 | cytoplasm | - | XNR_3533 or XNR_5295 | -
4-hydroxybenzaldehyde dehydrogenase;NADP+-4-hydroxybenzaldehyde dehydrogenase;NADP+-benzaldehyde dehydrogenase | 4-hydroxybenzaldehyde + H2O + NADP+ → 4-hydroxybenzoate + 2 H+ + NADPH | cytoplasm | 1.2.1.96 | XNR_3418 | -
GTP cyclohydrolase I | Formamidopyrimidine nucleoside triphosphate + H2O → 2,5-Diaminopyrimidine nucleoside triphosphate + Formate | cytoplasm | 3.5.4.16 | XNR_3431 | -
Carbohydrate pseudoreaction | 0.15419 Glycogen + 0.087643 Trehalose → carbohydrate pseudometabolite | cytoplasm | - | - | -
DNA pseudoreaction | 0.03239 dATP + 0.0221 dCTP + 0.0221 dGTP + 0.03239 dTTP → 0.10898 H+ + 0.10898 Diphosphate + DNA pseudometabolite | cytoplasm | - | - | -
RNA pseudoreaction | 0.06627 ATP + 0.19219 CTP + 0.16887 GTP + 0.06359 UTP → 0.49091 H+ + 0.49091 Diphosphate + RNA pseudometabolite | cytoplasm | - | - | -
Malonyl-[ACP] methyltransferase | S-Adenosyl-L-methionine + Malonyl-[acyl-carrier protein] → S-Adenosyl-L-homocysteine + Malonyl-[acyl-carrier protein] methyl ester | cytoplasm | - | - | -
3-Oxo-glutaryl-[ACP] methyl ester synthase | H+ + Malonyl-[acyl-carrier protein] + Malonyl-[acyl-carrier protein] methyl ester → acyl carrier protein + CO2 + 3-Oxo-glutaryl-[acyl-carrier protein] methyl ester | cytoplasm | - | XNR_4509 | -
precorrin-3B synthase | 2 H+ + NADH + O2 + Precorrin 3A → H2O + NAD+ + Precorrin 3B | cytoplasm | - | - | -
Triacylglycerol synthase (n-C14:0) | Tetradecanoyl-[acp] + 1,2-Diacyl-sn-glycerol (ditetradecanoyl, n-C14:0) → acyl carrier protein + Triacylglycerol (tritetradecanoyl, n-C14:0) | cytoplasm | 2.3.1.20 | - | -
Triacylglycerol synthase (n-C16:0) | Hexadecanoyl-[acp] + 1,2-Diacyl-sn-glycerol (dihexadecanoyl, n-C16:0) → acyl carrier protein + Triacylglycerol (trihexadecanoyl, n-C16:0) | cytoplasm | 2.3.1.20 | - | -
Triacylglycerol synthase (n-C16:1) | cis-hexadec-9-enoyl-[acyl-carrier protein] (n-C16:1) + 1,2-Diacyl-sn-glycerol (dihexadec-9-enoyl, n-C16:1) → acyl carrier protein + Triacylglycerol (trihexadec-9-enoyl, n-C16:1) | cytoplasm | 2.3.1.20 | - | -
Tetrahydrofolate:formaldehyde condensation (spontaneous) | Formaldehyde + 5,6,7,8-Tetrahydrofolate ⇌ H2O + 5,10-Methylenetetrahydrofolate | cytoplasm | - | - | -
SAGH_glycan | H2O + Sucrose ⇌ alpha-D-Glucose + beta-D-Fructose | cytoplasm | 3.2.1.20, 3.2.1.26, 3.2.1.48 | XNR_0623 | -
(2S)-2-amino-4-deoxychorismate:L-glutamate aminotransferase | chorismate + L-Glutamine → L-Glutamate + H+ + 2-Amino-2-deoxyisochorismate | cytoplasm | - | XNR_0598 or XNR_4762 | -
(2S)-2-amino-4-deoxychorismate pyruvate-hydrolase | H2O + 2-Amino-2-deoxyisochorismate → Pyruvate + (5S,6S)-6-Amino-5-hydroxycyclohexa-1,3-diene-1-carboxylate | cytoplasm | - | XNR_0597 | -
2,3-dihydro-2,3-dihydroxybenzoate dehydrogenase (3-hydroxyanthranilic acid-forming) | NAD+ + (5S,6S)-6-Amino-5-hydroxycyclohexa-1,3-diene-1-carboxylate → H+ + NADH + 3-hydroxyanthranilate | cytoplasm | - | XNR_0596 | -
oxidoreductase | H2O + NADH + 3-hydroxyanthranilate → NAD+ + 2-carboxy-3-amino-1,4-dihydroquinone | cytoplasm | - | - | -
hydroxylase | Reduced FMN + O2 + 2-carboxy-3-amino-1,4-dihydroquinone ⇌ FMN + H2O + 2-carboxy-3-amino-6-hydroxy-1,4-dihydroquinone | cytoplasm | - | - | -
D-allose C-glycosyltransferase | 2-carboxy-3-amino-6-hydroxy-1,4-dihydroquinone + dTDPallose ⇌ dTDP + 2-carboxy-3-amino-6-hydroxy-1,4-dihydroquinone, 6-allose | cytoplasm | - | XNR_0591 | -
paulyl-CoA transferase(Predicted GCN5-related N-acetyltransferase) | 2-carboxy-3-amino-6-hydroxy-1,4-dihydroquinone, 6-allose + Paulyl-CoA ⇌ CoA + 6-hydroxyl-paulinone | cytoplasm | - | - | -
ribulose-5-phosphate 4-epimerase (glucose 3-epimerase) | dTDPglucose ⇌ dTDPallose | cytoplasm | - | XNR_0580 | -
dTDP-4-dehydro-6-deoxy-alpha-D-glucopyranose hydro-lyase (dTDP-2,6-dideoxy-D-glycero-hex-2-enos-4-ulose-forming) | dTDP-4-dehydro-6-deoxy-D-glucose ⇌ dTDP-2,6-dideoxy-D-glycero-hex-2-enos-4-ulose + H2O | cytoplasm | - | XNR_0600 | -
Spontaneous conversion (dTDP-2,6-dideoxy-D-glycero-hex-2-enos-4-ulose to dTDP-3,4-didehydro-2,6-dideoxy-alpha-D-glucose) | dTDP-2,6-dideoxy-D-glycero-hex-2-enos-4-ulose ⇌ dTDP-3,4-didehydro-2,6-dideoxy-alpha-D-glucose | cytoplasm | - | - | -
dTDP-3,4-diketo-2,6-dideoxy-D-glucose 3-ketoreductase;dTDP-2,6-dideoxy-D-glycero-hex-2-enos-4-ulose 3-ketoreductase;dTDP-3,4-didehydro-2,6-dideoxy-alpha-D-glucose reductase | dTDP-3,4-didehydro-2,6-dideoxy-alpha-D-glucose + H+ + NADPH → dTDP-4-dehydro-2,6-dideoxy-alpha-D-threo-hexopyranose + NADP+ | cytoplasm | 1.1.1.384 | XNR_4603 | -
paulyl-CoA biosynthesis | Crotonoyl-CoA → Paulyl-CoA | cytoplasm | - | XNR_0588 and XNR_0587 and XNR_0586 and XNR_0584 and XNR_0583 and XNR_0582 and XNR_0579 and XNR_0578 | -
acyl-carrier protein synthase (actinorhodin) | apoprotein [acyl carrier protein] (ACT) + CoA → acyl carrier protein (specific to actinorhodin PKS) + H+ + Adenosine 3',5'-bisphosphate | cytoplasm | 2.7.8.7 | XNR_3772 | -
acyl-carrier-protein phosphodiesterase (actinorhodin) | acyl carrier protein (specific to actinorhodin PKS) + H2O → apoprotein [acyl carrier protein] (ACT) + H+ + Pantetheine 4'-phosphate | cytoplasm | 3.1.4.14 | XNR_3044 | -
Ubiquinol:ferricytochrome-c oxidoreductase | 2 Ferricytochrome c + ubiquinol-8 ⇌ 2 Ferrocytochrome c + Ubiquinone | cytoplasm | - | (XNR_4730 and XNR_4731 and XNR_4732) or (XNR_4730 and XNR_4731 and XNR_4732) or (XNR_4730 and XNR_4731 and XNR_4732) | -
cytochrome aa3 oxidase (2 protons) | 2 Ferrocytochrome c + 0.5 O2 → 2 Ferricytochrome c + H2O | cytoplasm | 1.9.3.1 | (XNR_4930 and XNR_4724 and XNR_4729 and XNR_4933 and XNR_4726 and XNR_0617) or XNR_0847 or XNR_4725 or (XNR_4930 and XNR_4724 and XNR_4729 and XNR_4933 and XNR_4726 and XNR_0617) or XNR_0847 or XNR_4725 | -
L-gulono-1,4-lactone dehydrogenase | 2 Ferricytochrome c + L-gulono-1,4-lactone → L-ascorbate + 2 Ferrocytochrome c + 3 H+ | cytoplasm | - | XNR_1015 | -
D-lactate dehydrogenase (cytochrome) | 2 Ferricytochrome c + D-Lactate → 2 Ferrocytochrome c + 2 H+ + Pyruvate | cytoplasm | 1.1.2.4 | XNR_2283 | -
ATP:[L-glutamate:ammonia ligase (ADP-forming)] adenylyltransferase | ATP + [L-Glutamate:ammonia ligase (ADP-forming)] → Adenylyl-[L-glutamate:ammonia ligase (ADP-forming)] + Diphosphate | cytoplasm | 2.7.7.42 | XNR_4636 | -
[L-glutamate:ammonia ligase (ADP-forming)]-O4-(5'-adenylyl)-L-tyrosine:phosphate adenylyltransferase | Adenylyl-[L-glutamate:ammonia ligase (ADP-forming)] + Phosphate → ADP + [L-Glutamate:ammonia ligase (ADP-forming)] | cytoplasm | 2.7.7.89 | XNR_4636 | -